Organism: Homo sapiens
Modification: phosphorylation

Substrates and sites (the sources may list a subunit or partner of the modifying enzyme):
AKT3: Thr305 [SIGNOR; PMID 18160256]; Thr309 [SIGNOR; PMID 18160256]; Ser472 [SIGNOR; PMID 18160256]; Ser474 [SIGNOR; PMID 18160256]
ATM: Ser1981 [SIGNOR; PMID 15510216]
BCL2: Ser87 [SIGNOR; PMID 15225643]
CARD11: Ser644 [SIGNOR; PMID 21157432]
CHEK1: Ser317 [SIGNOR; PMID 17015476]; Ser345 [SIGNOR; PMID 17015476]
CHEK2: Thr68 [SIGNOR; PMID 16596250]
ELF1: Thr231 [SIGNOR; PMID 18714041]
HDAC7: Ser155 [SIGNOR; PMID 18339811]; Ser181 [SIGNOR; PMID 18339811]; Ser358 [SIGNOR; PMID 18339811]; Ser486 [SIGNOR; PMID 18339811]
IKBKB: Ser177 [SIGNOR; PMID 19607706]; Ser181 [SIGNOR; PMID 19607706]
KRT8: Ser432 [SIGNOR; PMID 16554440]
MAPK1: Thr185 [SIGNOR; PMID 7780739]
MARK2: Thr596 [KEA; PMID 15324659]
MDM2: Thr216 [SIGNOR; PMID 11983168]
MET: Ser985 [KEA; PMID 15075332]
MYC: Ser62 [SIGNOR; PMID 16987807]
PAK1: Ser57 [SIGNOR; PMID 18586681]; Ser199 [SIGNOR; PMID 18586681]; Thr423 [SIGNOR; PMID 18586681]
PPP1R1A: Ser67 [SIGNOR; PMID 11278334]
PRKCB: Thr500 [SIGNOR; PMID 8749392]; Thr642 [SIGNOR; PMID 8749392]; Ser661 [SIGNOR; PMID 15880462]
PRKCD: Thr507 [SIGNOR; PMID 11959144]; Ser645 [SIGNOR; PMID 11959144]; Ser664 [SIGNOR; PMID 11959144]
RAF1: Ser259 [KEA; PMID 15664191]
RALA: Ser183 [SIGNOR; PMID 17540176]; Ser194 [SIGNOR; PMID 17540176]
SNCA: Ser129 [SIGNOR; PMID 21562258]
TP53: Ser37 [SIGNOR; PMID 14712210]; Thr55 [SIGNOR; PMID 17245430]
TRAF2: Thr117 [SIGNOR; PMID 17188031]

Enzyme: PPP2CB
Protein name: Serine/threonine-protein phosphatase 2A catalytic subunit beta isoform